TLR ligands/DAMPs, cellular location, and signaling in the vasculature
Toll-like receptors and damage-associated molecular patterns: novel links between inflammation and hypertension. Cameron G. McCarthy, et al. Am J Physiol Heart Circ Physiol. 2014 Jan 15;306(2):H184-H196. PMC3920129, Fig. 3

TLR ligands/DAMPs, cellular location, and signaling in the vasculature. Evolutionarily conserved similarities between TLRs on immune cells have been extended to somatic cells of the vasculature (i.e., VSMCs and ECs). TLR1, TLR2, TLR4, TLR5, and TLR6 are expressed on the plasma membrane, and TLR3, TLR7, TLR8, and TLR9 are expressed on endosomal vacuoles. Activation of these receptors by DAMPs and PAMPs leads to complex cellular signaling cascades mediated by myeloid differentiation primary response protein (MyD88), Toll-IL-1 receptor (TIR)-domain-containing adaptor inducing interferon β (TRIF), TIR domain-containing adaptor protein (TIRAP), and TRIF-related adaptor molecule (TRAM). These adaptor molecules signal via MyD88-dependent or MyD88-independent pathways that result in the upregulation of pro-inflammatory mediators (cytokines, chemokines, and adhesion molecules). The MyD88-dependent pathway includes NF-κB translocation to the nucleus to regulate inflammatory gene expression. TLR signaling activates the endogenous NF-κB inhibitor IKK complex, which phosphorylates IκB and leads to its ubiquitylation and degradation by the proteasome. IκB degradation relieves the inhibitory influence on NF-κB, and NF-κB is then able to translocate from the cytoplasm into the nucleus. MAPK regulation of pro-inflammatory mediators is also MyD88 dependent. The MAPK module contains at least 3 protein kinases in series that culminate in the activation of a multifunctional MAPK (ERK1/2, JNK/SAPK, and p38). These MAPKs subsequently result in the activation of the transcription factor activator protein (AP-1), which then translocates to the nucleus. Interferon regulatory factor (IRF)7 is also MyD88 dependent, but is only found downstream of TLR9. Phosphorylation and dimerization of IRF7 activate its translocation to the nucleus. The MyD88-independent(/TRIF-dependent) pathway downstream of TLR3 and TLR4 involves IRF3, as well as NF-κB activation. Like IRF7, IRF3 undergoes phosphorylation and dimerization for activation and translocation to the nucleus. dsRNA, double-stranded RNA; HSP, heat shock protein; mHDL, (pathophysiologically) modified HDL; ssRNA, single stranded RNA.

Possible Homo sapiens genes, matched automatically to the figure's text: TIRAP, MYD88, IRF3, IRF7
